EC 2.3.1.208: 4-hydroxycoumarin synthase (BRENDA)
Reaction: malonyl-CoA + 2-hydroxybenzoyl-CoA = 2 CoA + 4-Hydroxycoumarin + CO2
Class: Transferases > Acyltransferases > Transferring groups other than aminoacyl groups
Synonyms: biphenyl synthase, BIS, BIS1, BIS2, BIS3, More
MetaCyc pathways: 4-hydroxycoumarin and dicoumarol biosynthesis

Beerhues, L.; Liu, B. Biosynthesis of biphenyls and benzophenones-evolution of benzoic acid-specific type III polyketide synthases in plants (2009), Phytochemistry, 70, 1719-1727.
Organisms: Sorbus aucuparia
Natural substrates and products: malonyl-CoA + 2-hydroxybenzoyl-CoA -> 2 CoA + 4-hydroxycoumarin + CO2; bifunctional enzyme, biphenyl synthase, BIS, catalyzes the formation of a linear tetraketide intermediate from benzoyl-CoA and three molecules of malonyl-CoA but uses an alternative intramolecular cyclization reaction to form 3,5-dihydroxybiphenyl, EC 2.3.1.177. When incubated with 2-hydroxybenzoyl (salicyl)-CoA, BIS catalyzes a single decarboxylative condensation with malonyl-CoA to form 4-hydroxycoumarin, EC 2.3.1.208
Substrates and products: malonyl-CoA + 2-hydroxybenzoyl-CoA -> 2 CoA + 4-hydroxycoumarin + CO2 (i.e. salicyl-CoA, reaction via an intermediate diketide); two molecules of 4-hydroxycoumarin spontaneously combine with formaldehyde to give dicoumarol
Function: evolution (the enzyme belongs to the type III PKS superfamily of enzymes. In a phylogenetic tree, BIS and benzophenone synthase, BPS EC 2.3.1.151, group together closely, indicating that they arise from a relatively recent functional diversification of a common ancestral gene); physiological function (when incubated with 2-hydroxybenzoyl (salicyl)-CoA, BIS catalyzes a single decarboxylative condensation with malonyl-CoA to form 4-hydroxycoumarin, also elicitor-treated cell cultures of Sorbus aucuparia form 4-hydroxycoumarin when fed with the N-acetylcysteamine thioester of salicylic acid (salicyl-NAC). BIS is the key enzyme of biphenyl metabolism biphenyls and the related dibenzofurans are the phytoalexins of the Maloideae. Two molecules of 4-hydroxycoumarin spontaneously combine with formaldehyde to give dicoumarol, which is well-known for its blood anticoagulant activity and is the forerunner of medicinal anticoagulants)
Expression: up-regulated (elicitor-treated cell cultures of Sorbus aucuparia form 4-hydroxycoumarin when fed with the N-acetylcysteamine thioester of salicylic acid (salicoyl-NAC))
Source tissue: cell culture (elicitor-treated)
Variants: S338G (CHS numbering, site-directed mutagenesis of the mechanistically important residue); T132A (CHS numbering, site-directed mutagenesis of the mechanistically important residue)
Names used: biphenyl synthase; BIS; cf. EC 2.3.1.177

Liu, B.; Raeth, T.; Beuerle, T.; Beerhues, L. A novel 4-hydroxycoumarin biosynthetic pathway (2010), Plant Mol. Biol., 72, 17-25.
Organisms: Sorbus aucuparia
Protein: BIS2 (D2DRC4), BIS3 (D2DRC5) (isozyme BIS1; BIS2 (D2DRC4): BIS2; isozyme BIS2; BIS3 (D2DRC5): BIS3; isozyme BIS3)
Natural substrates and products: malonyl-CoA + 2-hydroxybenzoyl-CoA -> 2 CoA + 4-hydroxycoumarin + CO2; malonyl-CoA + 3-hydroxybenzoyl-CoA -> 2 CoA + 2-oxabicyclo[4.3.1]deca-1(10),6,8-triene-3,5-dione + CO2; biphenyl synthase isozyme BIS1, in contrast to isozymes BIS2 and BIS3, does not prefer 2-hydroxybenzoyl (salicyl)-CoA as a starter substrat, but also catalyzes a single decarboxylative condensation with malonyl-CoA to give 4-hydroxycoumarin; in contrast to isozyme BIS1, biphenyl synthase isoenzymes BIS2 and BIS3 prefer ortho-hydroxybenzoyl (salicyl)-CoA as a starter substrate and catalyze a single decarboxylative condensation with malonyl-CoA to give 4-hydroxycoumarin
Substrates and products: substrate specificities of BIS isoenzymes from cell cultures, overview. The bifunctional enzyme also forms 3,5-dihydroxybiphenyl from malonyl-CoA and benzoyl-CoA, reaction of biphenyl synthase, EC 2.3.1.177. When benzoyl-CoA is replaced with salicyl-CoA as a starter substrate, the enzyme catalyzes a single decarboxylative condensation reaction with malonyl-CoA to form a diketide intermediate which undergoes intramolecular cyclization by nucleophilic attack of the phenol group on the CoA- or cysteine-tethered C-1 thioester, yielding 4-hydroxycoumarin after enolization. No activity with 4-hydroxybenzoyl-CoA, cinnamoyl-CoA, 2-coumaroyl-CoA, 3-coumaroyl-CoA, 4-coumaroyl-CoA, and acetyl-CoA or with free salicylic acid or 2-coumaric acid
KM: 0.0008 mM for 2-hydroxybenzoyl-CoA (pH 6.5-7.0, 35°C, BIS1); 0.0023 mM for 2-hydroxybenzoyl-CoA (pH 6.5-7.0, 35°C, BIS2); 0.0032 mM for 2-hydroxybenzoyl-CoA (pH 6.5-7.0, 35°C, BIS3); 0.0062 mM for malonyl-CoA (pH 6.5-7.0, 35°C, BIS1); 0.01 mM for malonyl-CoA (pH 6.5-7.0, 35°C, BIS2); 0.0101 mM for malonyl-CoA (pH 6.5-7.0, 35°C, BIS3)
kcat: 0.0045 s-1 for 2-hydroxybenzoyl-CoA (pH 6.5-7.0, 35°C, BIS1); 0.029 s-1 for 2-hydroxybenzoyl-CoA (pH 6.5-7.0, 35°C, BIS2); 0.037 s-1 for 2-hydroxybenzoyl-CoA (pH 6.5-7.0, 35°C, BIS3)
kcat/KM: 5.625 mM-1 s-1 for 2-hydroxybenzoyl-CoA (pH 6.5-7.0, 35°C, BIS1); 11.49 mM-1 s-1 for 2-hydroxybenzoyl-CoA (pH 6.5-7.0, 35°C, BIS3); 12.72 mM-1 s-1 for 2-hydroxybenzoyl-CoA (pH 6.5-7.0, 35°C, BIS2)
Function: the isozyme contains the Cys-His-Asn catalytic triad conserved in type III PKSs; physiological function (elicitor-treated cell cultures of Sorbus aucuparia form 4-hydroxycoumarin when fed with the N-acetylcysteamine thioester of salicylic acid (salicyl-NAC))
Expression: up-regulated (elicitor-treated cell cultures of Sorbus aucuparia form 4-hydroxycoumarin when fed with the N-acetylcysteamine thioester of salicylic acid (salicyl-NAC), elicitors induce BIS2, expression profile, overview); up-regulated (elicitor-treated cell cultures of Sorbus aucuparia form 4-hydroxycoumarin when fed with the N-acetylcysteamine thioester of salicylic acid (salicyl-NAC), elicitors induce BIS3, expression profile, overview)
Source tissue: cell culture (elicitor-treated)
Subunits: x * 4300, about, BIS3, sequence calculation; x * 43100, about, BIS2, sequence calculation
Molecular weight: 43100 Da (x * 43100, about, BIS2, sequence calculation)
pH optimum: 6.5-7
Temperature optimum: 35 °C
pI: 5.45 (BIS2, sequence calculation); 6.42 (BIS3, sequence calculation)
Cloning: isozyme BIS2, cDNA and amino acid sequence determination and analysis, recombinant expression of the His-tagged isozyme; isozyme BIS3, cDNA and amino acid sequence determination and analysis, recombinant expression of the His-tagged isozyme
Purification: recombinant His-tagged BIS2 by nickel affinity chromatography; recombinant His-tagged BIS3 by nickel affinity chromatography
Names used: BIS1; BIS2; BIS3

Chizzali, C.; Gaid, M.M.; Belkheir, A.K.; Beuerle, T.; Haensch, R.; Richter, K.; Flachowsky, H.; Peil, A; Hanke, M.-V.; Liu, B.; Beerhues, L. Phytoalexin formation in fire blight-infected apple (2012), Trees, 2012, 1-8.
Organisms: Malus domestica, Sorbus aucuparia
Protein: cv. Holsteiner Cox [Malus domestica]
Natural substrates and products: malonyl-CoA + 2-hydroxybenzoyl-CoA -> 2 CoA + 4-hydroxycoumarin + CO2 [Malus domestica, Sorbus aucuparia]; for the bifunctional BIS, the preferred starter substrates are benzoyl-CoA and salicoyl-CoA, leading to the formation of 3,5-dihydroxybiphenyl and 4-hydroxycoumarin, EC 2.3.1.177 and 2.3.1.208, respectively, in the presence of malonyl-CoA as extender molecule [Malus domestica, Sorbus aucuparia]
Function: evolution (biphenyl synthase is a type III polyketide synthase) [Malus domestica, Sorbus aucuparia]; physiological function (BIS3 appears to catalyze the formation of phytoalexins in the transition zone, while BIS2 does not) [Malus domestica]
Expression: BIS2 and BIS3 are not induced by phytoalexins, e.g. Erwinia amylovora, applicated to the shoot [Malus domestica]; up-regulated (BIS is induced by elicitors in cell culture) [Sorbus aucuparia]
Localisation: junctions between cortical parenchyma cells [Malus domestica]
Source tissue: bark (BIS3, parenchyma of the bark) [Malus domestica]; cell culture (elicitor-treated cell cultures) [Sorbus aucuparia]; leaf (BIS2) [Malus domestica]; shoot [Malus domestica]; stem [Malus domestica]
Subunits: x * 43000, BIS3, SDS-PAGE [Malus domestica]
Molecular weight: 43000 Da (x * 43000, BIS3, SDS-PAGE) [Malus domestica]
Names used: biphenyl synthase [Malus domestica, Sorbus aucuparia]; BIS [Malus domestica, Sorbus aucuparia]; BIS3 [Malus domestica]